Relations of Homo sapiens GANC in KEGG, through Pathway Commons
The pairs below are inferred automatically from reactions and complexes. Any citations are for those, not for the pair itself.

GANC catalyses a step that follows the step catalysed by GALM.
GANC catalyses a step that precedes the step catalysed by GALM.